The molecular mechanism of necrosis
Harnessing the cell death pathway for targeted cancer treatment. Christina K Speirs, et al. Am J Cancer Res. 2011;1(1):43-61. PMC3180107, F3

The molecular mechanism of necrosis. Drug treatment that results in DNA damage is highlighted in yellow. Abbreviations: ATP, adenosine triphosphate; FADD, Fas-associated protein with death domain; JNK1, jun NH2-terminal kinase 1; NAD, nicotinamide adenine dinucleotide; PARP-1, poly(ADP-ribose) polymerase 1; RIP1, receptor interacting protein 1; RIP3, receptor interacting protein 3; TNFa, tumor necrosis factor a; TRADD, tumor necrosis factor receptor type 1-associated death domain protein; TRAIL-RI, TNF-related apoptosis-inducing ligand receptor 1; TRAIL-R2, TNF-related apoptosis-inducing ligand receptor 1.
